cinnamoylglycine
Rattus norvegicus, Comparative Toxicogenomics Database, MeSH C090448

Effects on cell and tissue processes:
- [Cisplatin affects regulation of metabolic process] which results in decreased abundance of cinnamoylglycine, in Urine (PMID 31926187)
